The CLC-K Accessory Subunit, Barttin, (Barttin) Family (TC 8.A.53)
============================================================

Transporter Classification Database family. Class 8: Accessory Factors Involved in Transport; subclass 8.A: Auxiliary transport proteins. 3 transport systems.

8.A.53.1.1  Barttin of 320 aas and 2 N-terminal TMSs. Barttin is an auxillary subunit of the α-subunit of the K+-dependent chloride channels, designated CLC-K, BSND and BART (see TC# 2.A.49.2.4-5) (Wojciechowski et al. 2015). Barttin stabilizes the ClC-K/barttin complex, promotes its insertion into the surface membrane, and turns the pore-forming subunits into a conductive state. The N-terminal domain of barttin is essential for its activity (Wojciechowski et al. 2018). The protein is associated with Bartter's disease (Elrharchi et al. 2018).
  Example: Barttin of Homo sapiens [Animals]
  Protein: BSND (Q8WZ55) - Barttin - Homo sapiens (Human) - 2 TMS - Cell membrane / Multi-pass membrane protein

8.A.53.1.2  Barttin or BSND of 132 aas and 2 TMSs.
  Example: Barttin of Osmerus mordax (Rainbow smelt) (Atherina mordax) [Animals]
  Protein: C1BLC2 - Barttin - Osmerus mordax (Rainbow smelt) - 2 TMS

8.A.53.1.3  Barttin of 272 aas and 2 TMSs.
  Example: Barttin of Ophiophagus hannah (King cobra) (Naja hannah) [Animals]
  Protein: V8NZN5 - Barttin - Ophiophagus hannah (King cobra) - 2 TMS